Organism: Homo sapiens

Regulation collected from pathway and interaction resources:
FOXP3 (Forkhead box protein P3) regulates transcription of [this gene product] [HTRIdb; PMID 20554955]

Intercellular roles and location: ecm, extracellular, ligand, secreted, transmembrane, transmembrane predicted

Target: LY6G5C
Identifier: Q5SRR4
Protein name: Lymphocyte antigen 6 complex locus protein G5c